PAQR3 (Homo sapiens): relations recorded in PhosphoSitePlus

PAQR3 has its phosphorylation controlled by PRKAA1 [PMID 26834238].